Kinase: EGFR (epidermal growth factor receptor)
Species: Oryctolagus cuniculus
Database: PhosphoSitePlus kinase-substrate dataset
Notation: residue and position, then seven residues on each side, with modifiable residues in lower case

Substrates (1):
- LOC100343293: Y8 MTDVETTyADFIASG in PKI (in vitro, human kinase)
